MNXR144731: Quinone reductase

Reaction: ubiquinol-2 + NADP(+) = H(+) + ubiquinone-2 + NADPH
Mass and charge balanced.
Compounds:
- ubiquinol-2 (MNXM13204; chebi:167578), C19H28O4, charge 0, SMILES COC1=C(O)C(C)=C(C/C=C(\C)CCC=C(C)C)C(O)=C1OC
- NADP(+) (MNXM5; chebi:58349), C21H25N7O17P3, charge -3, SMILES NC(=O)C1=CC=C[N+]([C@@H]2O[C@H](COP(=O)([O-])OP(=O)([O-])OC[C@H]3O[C@@H](N4C=NC5=C4N=CN=C5N)[C@H](OP(=O)([O-])[O-])[C@@H]3O)[C@@H](O)[C@H]2O)=C1
- H(+) (MNXM1; mnx:PROTON), H, charge 1, SMILES [H+]
- ubiquinone-2 (MNXM723089; chebi:46372), C19H26O4, charge 0, SMILES COC1=C(OC)C(=O)C(C/C=C(\C)CCC=C(C)C)=C(C)C1=O
- NADPH (MNXM738702; chebi:57783), C21H26N7O17P3, charge -4, SMILES NC(=O)C1=CN([C@@H]2O[C@H](COP(=O)([O-])OP(=O)([O-])OC[C@H]3O[C@@H](N4C=NC5=C4N=CN=C5N)[C@H](OP(=O)([O-])[O-])[C@@H]3O)[C@@H](O)[C@H]2O)C=CC1
EC numbers: 1.6.5.2 (NAD(P)H dehydrogenase (quinone))

The same reaction in each source database:
- ModelSEED rxn10799 (Quinone reductase; QRr): NADPH + H+ + Q = NADP + QH2
- ModelSEED rxn36848 (quinone reductase; DT-diaphorase; NAD(P)H dehydrogenase; NAD(P)H dehydrogenase (quinone); NAD(P)H menadione reductase; NAD(P)H-quinone dehydrogenase; NAD(P)H-quinone oxidoreductase; NAD(P)H2 dehydrogenase (quinone); NAD(P)H: (quinone-acceptor)oxidoreductase; NAD(P)H: menadione oxidoreductase; NAD(P)H:(quinone-acceptor) oxidoreductase; NAD(P)H:quinone oxidoreductase; NADH-menadione reductase; NQO1; NQOR-RXN.c.metaexp.NADP_NADPH_QH2_UBIQUINONE-2; QR1; dehydrogenase, reduced nicotinamide adenine dinucleotide (phosphate, quinone); diaphorase; flavoprotein NAD(P)H-quinone reductase; menadione oxidoreductase; menadione reductase; naphthoquinone reductase; p-benzoquinone reductase; phylloquinone reductase; reduced NAD(P)H dehydrogenase; reduced nicotinamide-adenine dinucleotide (phosphate) dehydrogenase; viologen accepting pyridine nucleotide oxidoreductase; vitamin K reductase; vitamin-K reductase): NADPH + H+ + ubiquinone-2 = NADP + ubiquinol-2
- ModelSEED rxn36930 (quinone reductase; DT-diaphorase; NAD(P)H dehydrogenase; NAD(P)H dehydrogenase (quinone); NAD(P)H menadione reductase; NAD(P)H-quinone dehydrogenase; NAD(P)H-quinone oxidoreductase; NAD(P)H2 dehydrogenase (quinone); NAD(P)H: (quinone-acceptor)oxidoreductase; NAD(P)H: menadione oxidoreductase; NAD(P)H:(quinone-acceptor) oxidoreductase; NAD(P)H:quinone oxidoreductase; NADH-menadione reductase; NQO1; NQOR-RXN.d.metaexp.NADP_NADPH_QH2_UBIQUINONE-2; QR1; dehydrogenase, reduced nicotinamide adenine dinucleotide (phosphate, quinone); diaphorase; flavoprotein NAD(P)H-quinone reductase; menadione oxidoreductase; menadione reductase; naphthoquinone reductase; p-benzoquinone reductase; phylloquinone reductase; reduced NAD(P)H dehydrogenase; reduced nicotinamide-adenine dinucleotide (phosphate) dehydrogenase; viologen accepting pyridine nucleotide oxidoreductase; vitamin K reductase; vitamin-K reductase): NADPH + H+ + ubiquinone-2 = NADP + ubiquinol-2
